MNXR102272: Cytochrome P450 2A6

Reaction: H(+) + coumarin + O2 + NADPH = umbelliferone + NADP(+) + H2O
Mass and charge balanced.
Compounds:
- H(+) (MNXM1; mnx:PROTON), H, charge 1, SMILES [H+]
- coumarin (MNXM2111; chebi:28794), C9H6O2, charge 0, SMILES O=C1C=CC2=C(C=CC=C2)O1
- O2 (MNXM735438; chebi:15379), O2, charge 0, SMILES O=O
- NADPH (MNXM738702; chebi:57783), C21H26N7O17P3, charge -4, SMILES NC(=O)C1=CN([C@@H]2O[C@H](COP(=O)([O-])OP(=O)([O-])OC[C@H]3O[C@@H](N4C=NC5=C4N=CN=C5N)[C@H](OP(=O)([O-])[O-])[C@@H]3O)[C@@H](O)[C@H]2O)C=CC1
- umbelliferone (MNXM2293; chebi:27510), C9H6O3, charge 0, SMILES O=C1C=CC2=CC=C(O)C=C2O1
- NADP(+) (MNXM5; chebi:58349), C21H25N7O17P3, charge -3, SMILES NC(=O)C1=CC=C[N+]([C@@H]2O[C@H](COP(=O)([O-])OP(=O)([O-])OC[C@H]3O[C@@H](N4C=NC5=C4N=CN=C5N)[C@H](OP(=O)([O-])[O-])[C@@H]3O)[C@@H](O)[C@H]2O)=C1
- H2O (WATER; mnx:WATER), H2O, charge 0, SMILES [H]O[H]
EC numbers: 1.14.14.1 (unspecific monooxygenase)

The same reaction in each source database:
- BiGG P4502A6 (Cytochrome P450 2A6): H2O H2O + Nicotinamide adenine dinucleotide phosphate + Umbelliferone; 7-Hydroxy-2H-1-Benzopyran-2-one = H+ + Nicotinamide adenine dinucleotide phosphate - reduced + O2 O2 + Coumarin; 2H-1-Benzopyran-2-one
- SABIO-RK 6737: H+ + NADPH + O2 + Coumarin = H2O + NADP+ + Umbelliferone
- VMH P4502A6: O2 + h + Nicotinamide adenine dinucleotide phosphate - reduced + coumarin => Water + Nicotinamide adenine dinucleotide phosphate + umbelliferone
